D-arabinose degradation III

Organisms with evidence: Saccharolobus solfataricus, Haloferax volcanii, Caulobacter vibrioides CB15, Acinetobacter baylyi ADP1
Source: MetaCyc
The source copy stores no step order; order and directions below are inferred from shared metabolites.

Steps:
1. D-arabinopyranose <=> D-arabinofuranose (RXN-14807; spontaneous)
2. D-arabinofuranose + NADP+ => D-arabinono-1,4-lactone + NADPH + H+ (EC 1.1.1.427; RXN-8776)
   enzyme: D-arabinose 1-dehydrogenase [Sulfolobus solfataricus], encoded by araDH (SSO1300); cofactors: Zn2+
3. D-arabinono-1,4-lactone + H2O => D-arabinonate + H+ (EC 3.1.1.30; D-ARABINONOLACTONASE-RXN)
   no enzyme is linked to this step in the database
4. D-arabinonate => H2O + 2-dehydro-3-deoxy-D-arabinonate (EC 4.2.1.5; ARABINONATE-DEHYDRATASE-RXN)
   enzyme: D-arabinonate dehydratase [Sulfolobus solfataricus], encoded by araD (SSO3124); cofactors: Mg2+
5. 2-dehydro-3-deoxy-D-arabinonate => 2,5-dioxopentanoate + H2O (EC 4.2.1.141; RXN-8777)
   enzyme: 2-keto-3-deoxyxylonate dehydratase [Haloferax volcanii], encoded by HVO_B0027
   enzyme: 2-keto-3-deoxy-D-arabinonate dehydratase [Sulfolobus solfataricus], encoded by kdaD (SSO3118)
   enzyme: 2-dehydro-3-deoxy-D-arabinonate dehydratase [Caulobacter crescentus], encoded by xylX (A0A0H3C4T2)
6. 2,5-dioxopentanoate + H2O + NADP+ => 2-oxoglutarate + NADPH + 2 H+ (EC 1.2.1.26; 25-DIOXOVALERATE-DEHYDROGENASE-RXN)
   enzyme: α-ketoglutarate semialdehyde dehydrogenase [Haloferax volcanii], encoded by HVO_B0039
   enzyme: 2,5-dioxovalerate dehydrogenase [Caulobacter crescentus], encoded by xylA (A0A0H3C801)
   enzyme: 2,5-dioxopentanoate dehydrogenase [Sulfolobus solfataricus], encoded by dopDH (SSO3117)
   enzyme: α-ketoglutaric semialdehyde dehydrogenase, encoded by lhpG (Q88NF5)
   enzyme: α-ketoglutarate semialdehyde dehydrogenase [Acinetobacter sp. ADP1], encoded by ACIAD0131

Genes (10): araDH, araD, HVO_B0027, kdaD, xylX, HVO_B0039, xylA, dopDH, lhpG, ACIAD0131

Identifier: PWY-5519
Pathway class: D-arabinose Degradation
Part of: superpathway of pentose and pentitol degradation
Expected taxonomic range: Thermoprotei
Key reactions: 2-keto-3-deoxy-D-arabinonate dehydratase
